A biochemical reaction

Equation:
GDP-mannose + Bis(myo-inositol) 1,3'-phosphate <=> GDP + 2-O-(beta-D-Mannosyl)-bis(myo-inositol) 1,3'-phosphate

Compounds:
GDP (C00035, C10H15N5O11P2)
GDP-mannose (C00096, C16H25N5O16P2)
Bis(myo-inositol) 1,3'-phosphate (C22088, C12H23O14P)
2-O-(beta-D-Mannosyl)-bis(myo-inositol) 1,3'-phosphate (C22090, C18H33O19P)

Substrate-product pairs:
Bis(myo-inositol) 1,3'-phosphate / 2-O-(beta-D-Mannosyl)-bis(myo-inositol) 1,3'-phosphate (RC00049)

The reaction described above: GDP-alpha-D-mannose:bis(myo-inositol)-1,3'-phosphate 2-beta-D-mannosyltransferase
KEGG reaction R12339

Enzymes:
GDP-mannose:di-myo-inositol-1,3'-phosphate beta-1,2-mannosyltransferase (EC 2.4.1.361)

Comment:
the first step of the two-step reaction (see R12338, R12339+R12340)
